# arginyltransferase
EC 2.3.2.8
Class: Transferases > Acyltransferases > Aminoacyltransferases
Systematic name: L-arginyl-tRNAArg:protein arginyltransferase
Also called: arginine transferase; arginyl-transfer ribonucleate-protein aminoacyltransferase; arginyl-transfer ribonucleate-protein transferase; arginyl-tRNA protein transferase; L-arginyl-tRNA:protein arginyltransferase

## Reaction
- L-arginyl-tRNAArg + protein = tRNAArg + L-arginyl-[protein]

## Reactions in KEGG
- L-Arginyl-tRNA(Arg) + Protein <=> tRNA(Arg) + L-Arginyl-protein (R03862)

## Substrates
- L-arginyl-tRNA(Arg); protein

## Products
- tRNA(Arg); L-arginyl-protein

## Comment
- Requires 2-sulfanylethan-1-ol (2-mercaptoethanol) and a univalent cation. Peptides and proteins containing an N-terminal glutamate, aspartate or cystine residue can act as acceptors.

## Orthologs
- arginyl-tRNA---protein transferase (ATE1, K00685): human ATE1; budding yeast ATE1; Arabidopsis ATE2, ATE1
- arginyl-tRNA---protein transferase (ATEL1, K21419)

## History
- EC 2.3.2.8 created 1972, modified 1976, modified 2013

## References
- Soffer RL. Enzymatic modification of proteins. II. Purification and properties of the arginyl transfer ribonucleic acid-protein transferase from rabbit liver cytoplasm. J Biol Chem 245:731-7 (1970) PMID:5416661
- Soffer RL. Peptide acceptors in the arginine transfer reaction. J Biol Chem 248:2918-21 (1973) PMID:4572514
- Soffer RL and Horinishi H. Enzymic modification of proteins. I. General characteristics of the arginine-transfer reaction in rabbit liver cytoplasm. J Mol Biol 43:163-75 (1969) PMID:5811819
